Organism: Homo sapiens

Regulation collected from pathway and interaction resources:
- AR (Androgen receptor) regulates transcription of [this gene product] [HTRIdb; PMID 20610535]

Intercellular roles and location: intracellular

Target: ZNF699
Identifier: Q32M78
Protein name: Zinc finger protein 699